EC 1.1.1.87: homoisocitrate dehydrogenase

Other names: (-)-1-hydroxy-1,2,4-butanetricarboxylate:NAD(+) oxidoreductase (decarboxylating); 2-hydroxy-3-carboxyadipate dehydrogenase; 3-carboxy-2-hydroxyadipate:NAD(+) oxidoreductase (decarboxylating); 3-carboxy-2-hydroxyadipate dehydrogenase; homoisocitric dehydrogenase
Class: Oxidoreductases (EC 1.-.-.-) > Acting on the CH-OH group of donors (EC 1.1.-.-) > With NAD(+) or NADP(+) as acceptor (EC 1.1.1.-)
Reaction catalysed:
- (2R,3S)-homoisocitrate + NAD(+) = 2-oxoadipate + CO2 + NADH
Rhea reactions: (2R,3S)-homoisocitrate + NAD(+) = 2-oxoadipate + CO2 + NADH (RHEA:11900)
Comments:
- Forms part of the lysine biosynthesis pathway in fungi.
- Formerly EC 1.1.1.155.
Cofactors recorded on its proteins: Mg(2+) (3)
Pathways recorded on its proteins:
- Amino-acid biosynthesis; L-lysine biosynthesis via AAA pathway; L-alpha-aminoadipate from 2-oxoglutarate (2)
- Organic acid metabolism; 2-oxosuberate biosynthesis (1)

Swiss-Prot proteins (3 in 3 organisms):
- Methanocaldococcus jannaschii (strain ATCC 43067 / DSM 2661 / JAL-1 / JCM 10045 / NBRC 100440) (Methanococcus jannaschii): aksF (Q58991)
- Saccharomyces cerevisiae (strain ATCC 204508 / S288c) (Baker's yeast): LYS12 (P40495)
- Schizosaccharomyces pombe (strain 972 / ATCC 24843) (Fission yeast): lys12 (O14104)
